Association between high glycolytic flux and extracellular pH (pHe) gradient formation by carbonic anhydrase, as well as proton pump and exchangers
Proliferating tumor cells mimick glucose metabolism of mature human erythrocytes. Mehrdad Ghashghaeinia, et al. Cell Cycle. 2019;18(12):1316-1334. PMC6592250, Figure 11

Association between high glycolytic flux and extracellular pH (pHe) gradient formation by carbonic anhydrase, as well as proton pump and exchangers. Glycolysis-associated lactate generation promotes hypoxia-inducible factor-1a (HIF-1α) activation and HIF-1α dependent transcription of several proton channels and exchangers. Extrusion of protons (H+) by these regulators contributes to a concomitant extracellular acidification (pHe: 6.8) and intracellular alkalinization (pHi: 7.2) in growing tumor cells. Additional source of tumor microenvironment acidity is the activity of carbonic anhydrase IX (CAIX). CAIX-dependent hydration of carbon dioxide (CO2) – predominantly generated by the oxidative branch of the pentose phosphate pathway (ox-PPP) and to a lesser extent by TCA cycle – delivers protons (H+) and hydrogen carbonate (HCO3−) ions. Subsequent uptake of HCO3− by Na+-dependent bicarbonate (NBC) transporter and anion exchanger 2 (AE2), replenishes the intracellular HCO3−. Titration of HCO3− by intracellular H+ ions, produced by glycolysis, results in the formation of CO2 which rapidly diffuses across the plasma membrane, where it meets CAIX. MCT: monocarboxylate transporter, V-ATPase: vacuolar-type proton ATPase, NHE-1: sodium/hydrogen exchanger 1, AE2: anion exchanger 2, NBC: sodium/bicarbonate (Na+/HCO3−) co-transporter, CAIX: carbonic anhydrase 9.

Candidate Homo sapiens genes, from OCR of the figure and alias matching: C1QC, NBPF3, CA9, C1R, C1QA, C1QB, SLC2A1, WDTC1, C1S, SLC2A3, SLC9A1
